Myofiber: IL6 and atrophy
Organism: Homo sapiens
SIGNOR pathway: SIGNOR-MyoIL6ATR

During aging and disease states, chronic elevation of IL6 levels leads to muscle atrophy. Prolonged exposure of myofibers to IL6 results in increased expression of Atrogin-1, Caspase-3 and Myostatin via the JAK2/STAT3 pathway and the activation of AMPK. The subsequent dysregulation of the anabolic and catabolic processes regulating muscle protein turnover ultimately results in the loss of muscle mass (Zhou et al, Trends in Endocr. and Metab. 2016).

Causal relations, from stimulus to outcome:
1. IL6 (Interleukin-6) up-regulates the activity of IL6R by binding.
  Evidence (PMID 18923185; Homo sapiens): IL-6 and IL-11 are the only members of the family that signal via the induction of a gp130 homodimer after binding their specific -receptors, IL-6R and IL-11R. When IL-6 binds to the homodimerized IL-6Rα/gp130Rβ, it results in a signaling cascade that is initiated by the autophoshorylation and activation of JAK.
2. IL6 up-regulates the activity of IL6ST by binding.
  Evidence (PMID 15895091; Homo sapiens, leukemia cell): A crystal structure of the ligand-binding domains of gp130 in complex with human interleukin-6 (il-6) and its a-receptor (il-6ralpha) revealed a hexameric architecture in which the gp130 membrane-distal regions were approximately 100 a apart, in contrast to the close apposition seen between short cytokine receptor complexes.
3. IL6 up-regulates the activity of STAT3 (indirect).
  Evidence (PMID 23869758; Rattus norvegicus, skeletal muscle): IL-6 induced dose-dependent increase in satellite cell proliferation by activating the JAK2/STAT3/cyclin D1 pathway.Treatment with 1 ng/ml IL-6 for 3 h significantly increased p-STAT3+/MyoD+ cell numbers by 44% compared to control media only .
4. IL6 up-regulates IL6R by binding.
  Evidence (PMID 23663276; Homo sapiens, muscle, skeletal muscle): In classical il-6 signaling, the cytokine first binds to the membrane-bound il-6 receptor (il-6r;cd126) that is induced to associate with a homodimer of gp130 which then transmits the intracellular signal.
  Evidence (PMID 8676083; Homo sapiens, neuron, brain): We first observed that cultured mouse embryonic dorsal root ganglia exhibited dramatic neurite extension by simultaneous addition of il-6 and soluble il-6r (sil-6r), a complex that is known to interact with and activate a signal transducing receptor component, gp130
  Evidence (PMID 15895091; Homo sapiens): We show that the augmentation of the il6 signal by recombinant il6 receptors (ril6r) delivery allows the functional recovery of phagocytes in a peritonitis mouse model.
5. IL6 up-regulates the activity of IL6ST (indirect).
  Evidence (PMID 8511589; in vitro): The biological functions of interleukin-6 (IL-6) are mediated through a signal-transducing component of the IL-6 receptor, gp130, which is associated with the ligand-occupied IL-6 receptor (IL-6R) protein. Binding of IL-6 to IL-6R induced disulfide-linked homodimerization of gp130. Tyrosine kinase activity was associated with dimerized but not monomeric gp130 protein. Substitution of serine for proline residues 656 and 658 in the cytoplasmic motif abolished tyrosine kinase activation and cellular responses but not homodimerization of gp130.
6. IL6 up-regulates AMPK (complex) (indirect).
  Evidence (PMID 23531613; Mus musculus): AMPK phosphorylation was increased nearly fourfold (Fig. 2C) with the high dose of IL-6
7. IL6R (Interleukin-6 receptor subunit alpha) up-regulates IL6ST by binding.
  Evidence (PMID 23663276; Homo sapiens): In classical il-6 signaling, the cytokine first binds to the membrane-bound il-6 receptor (il-6r;cd126) that is induced to associate with a homodimer of gp130 which then transmits the intracellular signal.
  Evidence (PMID 11238858; Homo sapiens, lymphoma cell): Part of the receptor for interleukin 6. Binds to il6 with low affinity, but does not transduce a signal. Signal activation necessitate an association with il6st. Activation may lead to the regulation of the immune response, acute-phase reactions and hematopoiesis.
8. IL6R up-regulates the activity of JAK2 by phosphorylation.
  Evidence (PMID 23869758; Homo sapiens): On binding of IL-6 to its receptor IL-6R, JAK2 is phosphorylated, then STAT3 is phosphorylated by JAK2
9. IL6ST (Interleukin-6 receptor subunit beta) up-regulates the activity of IL6ST by phosphorylation at Ser661 (NVPDPSKsHIAQWSP), Ser659 (WPNVPDPsKSHIAQW).
  Evidence (PMID 8511589; in vitro): The biological functions of interleukin-6 (IL-6) are mediated through a signal-transducing component of the IL-6 receptor, gp130, which is associated with the ligand-occupied IL-6 receptor (IL-6R) protein. Binding of IL-6 to IL-6R induced disulfide-linked homodimerization of gp130. Tyrosine kinase activity was associated with dimerized but not monomeric gp130 protein. Substitution of serine for proline residues 656 and 658 in the cytoplasmic motif abolished tyrosine kinase activation and cellular responses but not homodimerization of gp130.
10. IL6ST up-regulates the activity of JAK2 by phosphorylation at Tyr1007 (VLPQDKEyYKVKEPG), Tyr1008 (LPQDKEYyKVKEPGE).
  Evidence (PMID 9716487; Homo sapiens): All IL-6-type cytokines recruit gp130to their receptot complexes They either signal via gp130 alone [8] or in combination with LIFR [9] or the recently cloned OSMR [10], which are all able to activate Jaks proteins. Two tyrosine residues at the corresponding positions of Jak2 (tyrosine-1007 and tyrosine-1008) were found to be phosphorylated, and a single mutation of tyrosine-1007 eliminated essentially all tyrosine kinase activity [59].
11. STAT3 (Signal transducer and activator of transcription 3) increases the expression of CASP3 by transcriptional regulation (indirect).
  Evidence (PMID 25787076; Mus musculus): We determined that Stat3 activation increases caspase-3 expression in C2C12 cells.
12. STAT3 increases the expression of SOCS3 by transcriptional regulation.
  Evidence (PMID 12565872; Homo sapiens): We also found that the wild type SOCS-3 promoter construct has significantly greater activity in non-small-cell lung cancer cell lines than in normal cells in accordance with STAT3 disregulation in these cells
  Evidence (PMID 11159537; Homo sapiens): STAT3-mediated constitutive expression of SOCS-3 in cutaneous T-cell lymphoma.
13. STAT3 increases the expression of FBXO32 by transcriptional regulation (indirect).
  Evidence (PMID 22669242; Mus musculus): Thus we infected C2C12 myofibers with a recombinant adenovirus expressing a mutant, constitutively activated STAT3 (cSTAT3) known to possess increased DNA binding/transcriptional activity. Consistent with wasting, atrogin-1 expression was also markedly increased (Fig. 3A). Thus STAT3 activation is by itself sufficient to induce muscle fiber wasting in cell culture.
14. STAT3 increases the expression of CEBPD by transcriptional regulation (indirect).
  Evidence (PMID 25787076; Mus musculus): P-Stat3 stimulates C/EBPδ expression and activity, which increases myostatin and MAFbx/Atrogin-1 and MuRF-1. Both pathways result in protein losses in muscle.
  Evidence (PMID 24011072; Mus musculus): To assess whether Stat3 affects C/EBPδ expression, we co-transfected C2C12 myoblasts with a plasmid expressing a C/EBPδpromoter-driven luciferase plus a lentivirus expressing the constitutively active Stat3C-GFP. Overexpression of Stat3C increased C/EBPδpromoter activity compared to that in lentivirus expressing GFP control
15. AMPK (complex: PRKAB2, PRKAG1, PRKAA2, PRKAA1, PRKAG3, PRKAG2, PRKAB1) up-regulates the activity of AMPK (complex) by phosphorylation.
  Evidence (PMID 17728241; Homo sapiens, HEK-293 cell): Mutation of serine 108 to alanine, an autophosphorylation site within the glycogen binding domain of the beta1 subunit, almost completely abolishes activation of ampk by a-769662 in cells and in vitro, while only partially reducing activation by ampk
16. AMPK (complex) acts, with unknown effect, on AMPK (complex) by phosphorylation.
  Evidence (PMID 11171104; Homo sapiens, HEK-293 cell): In contrast, the phosphorylation site mutations, ss24, 25aa and s182a, while having no effects on enzyme activity, are associated with nuclear redistribution of the subunit.
17. AMPK (complex) up-regulates the activity of FOXO3 by phosphorylation at Ser626 (SLECDMEsIIRSELM), Ser588 (QTLSDSLsGSSLYST), Ser399 (DNITLPPsQPSPTGG), Ser413 (GLMQRSSsFPYTTKG), Ser555 (RALSNSVsNMGLSES), Thr179 (SSPDKRLtLSQIYEW).
  Evidence (PMID 17711846; in vitro; done): Here, we find that AMPK directly regulates mammalian FOXO3, a member of the FOXO family of Forkhead transcription factors known to promote resistance to oxidative stress, tumor suppression, and longevity. We show that AMPK phosphorylates human FOXO3 at six previously unidentified regulatory sites.Phosphorylation by AMPK leads to the activation of FOXO3 transcriptional activity without affecting FOXO3 subcellular localization.Taken together, these results indicate that AMPK phosphorylates at least six residues of FOXO3 in vitro (Thr179, Ser399, Ser413, Ser555, Ser588, and Ser626).
  Evidence (PMID 17711846; Homo sapiens): Phosphorylation by AMPK leads to the activtion of FOXO3 transcriptional activity without affecting FOXO3 subcellular localization.
  Evidence (PMID 17900900; Homo sapiens): We have recently found that AMPK phosphorylates human FOXO3 in mammalian cells at novel regulatory sites that are distinct from the AKT sites
  Evidence (PMID 22848740; Mus musculus): When AMPK is stimulated, pre-existing FOXO3 becomes reverted toward an active form.
18. AMPK (complex) down-regulates the activity of mTORC1 (complex) by phosphorylation.
  Evidence (PMID 21460634; Mus musculus, MEF cell): AMP-activated protein kinase (AMPK), which is activated by LKB1/Strad/Mo25 upon high AMP levels, stimulates autophagy by inhibiting mTORC1.
  Evidence (PMID 18439900; Homo sapiens, HEK-293 cell): The phosphorylation of raptor by ampk is required for the inhibition of mtorc1 and cell-cycle arrest induced by energy stress.
  Evidence (PMID 20083114; Homo sapiens): A recent study revealed that ampk can inhibit mtorc1 independently of tsc2 by phosphorylating raptor at ser863.
  Evidence (PMID 23863160; Homo sapiens): AMPK inhibits mTORC1 through two means: first, through phosphorylation of TSC2 to activate its GAP (GTPase-activating protein) activity that converts Rheb into an inactive GDP-bound state, thus switching off mitogenic stimulation of mTORC1 [31], and, secondly, through phosphorylation of raptor at Ser722 and Ser792, which leads to 14-3-3 protein binding and mTORC1 inhibition
19. AMPK (complex) up-regulates FOXO1 by phosphorylation.
  Evidence (PMID 18394876; Homo sapiens): The energy sensor AMP-activated protein kinase (AMPK) has been shown to directly phosphorylate FoxO factors at six regulatory sites that are distinct from the Akt phosphorylation sites, resulting in FoxO activation.
20. SOCS3 (Suppressor of cytokine signaling 3) down-regulates the activity of IL6ST by binding.
  Evidence (PMID 19620279; Homo sapiens, muscle, skeletal muscle): We now show that SOCS1, SOCS3, and PIAS1 promote myogenic differentiation by specifically inhibiting the LIF-induced JAK1/STAT1/STAT3 pathway via distinct targets; whereas SOCS1 and SOCS3 selectively bind and inhibit JAK1 and gp130, respectively, PIAS1 targets mainly the activated STAT1 and prevents its binding to DNA.
  Evidence (PMID 23454976; Homo sapiens): SOCS3 binds specific receptor-JAK complexes to control cytokine signaling by direct kinase inhibition. The inhibitory protein SOCS3 plays a key part in the immune and hematopoietic systems by regulating signaling induced by specific cytokines. SOCS3 functions by inhibiting the catalytic activity of Janus kinases (JAKs) that initiate signaling within the cell.
21. SOCS3 down-regulates the activity of STAT3 (indirect).
  Evidence (PMID 24600449; Homo sapiens): A main role of SOCS3 results from its binding to both the JAK kinase and the cytokine receptor, which results in the inhibition of STAT3 activation.
22. SOCS3 down-regulates STAT3 (indirect).
  Evidence (PMID 21628332; Homo sapiens, macrophage): SOCS3 attenuates IL-6-induced STAT3 anti-inflammatory effects, as well as IL-4-induced insulin receptor substrate-2/PI3K-mediated gene expression.
23. SOCS3 down-regulates the activity of JAK2 by binding.
  Evidence (PMID 24600449; Homo sapiens): The ability of SOCS3 to simultaneously bind to JAK and to the cytokine receptor explains the specificity of the suppression. SOCS3 binds JAK and gp130 receptor simultaneously, using two opposing surfaces: while the phosphotyrosine-binding groove on the SOCS3 SH2 domain is occupied by the gp130 receptor, a subdomain in the SH2 domain of SOCS3 is also required for inhibition of JAK, binding in a phospho-independent manner to a non-canonical surface of JAK2 (58, 59). The KIR of SOCS3 occludes the substrate-binding groove on JAK2.
24. FOXO3 (Forkhead box protein O3) increases the expression of FBXO32 by transcriptional regulation (indirect).
  Evidence (PMID 15109499; Homo sapiens): Moreover, constitutively active Foxo3 acts on the atrogin-1 promoter to cause atrogin-1 transcription and dramatic atrophy of myotubes and muscle fibers.
  Evidence (PMID 15109499; Mus musculus, C2C12 cell): Constitutively active Foxo3 acts on the atrogin-1 promoter to cause atrogin-1 transcription and dramatic atrophy of myotubes and muscle fibers
  Evidence (PMID 21798082; Homo sapiens, muscle): Foxo factors are required for the transcriptional regulation of the ubiquitin ligases atrogin-1, also called muscle atrophy f-box (mafbx) and muscle ring finger 1 (murf1), leading to the ubiquitylation of myosin and other muscle proteins, and their degradation via the proteasome.
25. FOXO3 up-regulates the quantity of FOXO3 by transcriptional regulation.
  Evidence (PMID 22848740): We show that FOXO3 binds and activates its own promoter via a positive autoregulatory feedback loop
26. FOXO3 up-regulates Muscle_atrophy (phenotype) (indirect).
  Evidence (PMID 15109499; Mus musculus, skeletal muscle): Foxo transcription factors induce the atrophy-related ubiquitin ligase atrogin-1 and cause skeletal muscle atrophy.
27. FOXO3 increases the expression of TRIM63 by transcriptional regulation (indirect).
  Evidence (PMID 21798082; Homo sapiens, muscle): Foxo factors are required for the transcriptional regulation of the ubiquitin ligases atrogin-1, also called muscle atrophy f-box (mafbx) and muscle ring finger 1 (murf1), leading to the ubiquitylation of myosin and other muscle proteins, and their degradation via the proteasome.
28. JAK2 (Tyrosine-protein kinase JAK2) up-regulates the activity of STAT3 by phosphorylation at Tyr705 (DPGSAAPyLKTKFIC).
  Evidence (PMID 9575217; Homo sapiens, Hep-G2 cell): Activation of wild type stat3: il-6 treatment causes stat3 recruitment to receptor tyrosine phosphopeptides (gp130) where it is phosphorylated on tyrosine 705 (y) by jak kinase
  Evidence (PMID 9575217; Homo sapiens, Hep-G2 cell): Inactive cytoplasmic STATs are recruited to the activated receptor by docking of the STAT SH2 domain to selected receptor tyrosine phosphopeptides, where they are in turn phosphorylated on a single tyrosine by Jak kinases. Has been identified tyrosine 705 of Stat3 as the likely site of phosphorylation by Jak kinases during signal transduction.
29. JAK2 up-regulates JAK2 by phosphorylation at Tyr868 (GSVEMCRyDPLQDNT), Tyr221 (IRAKIQDyHILTRKR), Tyr966 (QICKGMEyLGTKRYI).
  Evidence (PMID 20304997; Homo sapiens, HEK-293 cell): Tyrosines 868, 966, and 972 in the kinase domain of jak2 are autophosphorylated and required for maximal jak2 kinase activity
  Evidence (PMID 15143187; Homo sapiens, HEK-293 cell): Autophosphorylation of jak2 on tyrosines 221 and 570 regulates its activity with phosphorylation of tyrosine 221 increasing kinase activity
30. JAK2 up-regulates the activity of JAK2 by phosphorylation at Tyr221 (IRAKIQDyHILTRKR), Tyr637 (KFGSLDTyLKKNKNC), Tyr1007 (VLPQDKEyYKVKEPG), Tyr201 (DQTPLAIyNSISYKT), Tyr813 (NSLFTPDyELLTEND), Tyr972 (EYLGTKRyIHRDLAT).
  Evidence (PMID 15143187; Homo sapiens, HEK-293 cell): JAK2 is autophosphorylated on tyrosines 221 and 1007. tyrosines 221 and 570 in JAK2 may serve as regulatory sites in JAK2, with phosphorylation of tyrosine 221 increasing kinase activity and phosphorylation of tyrosine 570 decreasing kinase activity
  Evidence (PMID 19364823; Homo sapiens, HEK-293 cell; 16705160:The effect of Ser523 on Jak2 function was independent of Tyr570-mediated inhibition.): Analysis of in vitro autophosphorylated jak2while cytokine receptor stimulation mediates the phosphorylation of both tyr317 and tyr637, these residues oppositely regulate jak2-dependent signaling: the mutation of tyr317 enhances jak2 function, suggesting a role for the phosphorylation of tyr317 in the inhibition of jak2. Conversely, mutation of tyr637 reduces jak2 signaling, suggesting a role for the phosphorylation of this residue in the activation of jak2.
  Evidence (PMID 9111318; in vitro): Multiple autophosphorylation sites on Jak2, including Y1007 and Y1008. Activation of Jak2 catalytic activity requires phosphorylation of Y1007 in the kinase activation loop.
  Evidence (PMID 17027227; Chlorocebus aethiops, COS-7 cell): Site of Jak2 tyrosine autophosphorylation; namely, tyrosine 201. Jak2 tyrosine residue 201 was the principal mediator of SHP-2 binding as conversion of this tyrosine residue to phenylalanine abolished this interaction
  Evidence (PMID 15121872; Homo sapiens, HEK-293 cell; 16705160:The effect of Ser523 on Jak2 function was independent of Tyr570-mediated inhibition.): Tyrosine 813 is a site of jak2 autophosphorylation critical for activation of jak2 by sh2-b betawe show that phosphorylation of tyrosine 813 is required for the sh2 domain-containing adapter protein sh2-b beta to bind jak2 and to enhance the activity of jak2 and stat5b.
  Evidence (PMID 20304997; Homo sapiens, HEK-293 cell): Tyrosines 868, 966, and 972 in the kinase domain of jak2 are autophosphorylated and required for maximal jak2 kinase activity
31. JAK2 down-regulates the activity of JAK2 by phosphorylation at Tyr570 (VRREVGDyGQLHETE), Ser523 (GVSDVPTsPTLQRPT).
  Evidence (PMID 15143187; Homo sapiens, HEK-293 cell): JAK2 is autophosphorylated on tyrosines 221 and 1007. tyrosines 221 and 570 in JAK2 may serve as regulatory sites in JAK2, with phosphorylation of tyrosine 221 increasing kinase activity and phosphorylation of tyrosine 570 decreasing kinase activity
  Evidence (PMID 21841788; Homo sapiens): The jak2 jh2 domain functions as a negative regulator and is presumed to be a catalytically inactive pseudokinase, but the mechanism(s) for its inhibition of jak2 remains unknown. Here we show that jh2 is a dual-specificity protein kinase that phosphorylates two negative regulatory sites in jak2: ser523 and tyr570.
32. JAK2 acts, with unknown effect, on JAK2 by phosphorylation at Tyr1007 (VLPQDKEyYKVKEPG).
  Evidence (PMID 9111318; in vitro): Within the Jak2 kinase domain, there is a region that has considerable sequence homology to the regulatory region of the insulin receptor and contains two tyrosines, Y1007 and Y1008, that are potential regulatory sites. Y1007 and Y1008 are sites of trans- or autophosphorylation in vivo and in in vitro kinase reactions. Mutation of Y1007, or both Y1007 and Y1008, to phenylalanine essentially eliminated kinase activity, whereas mutation of Y1008 to phenylalanine had no detectable effect on kinase activity
33. JAK2 down-regulates JAK2 by phosphorylation at Tyr317 (TEQDLQLyCDFPNII).
  Evidence (PMID 19364823; Homo sapiens, HEK-293 cell; 16705160:the phosphorylation of Jak2 on Ser523 inhibits Jak2 activity and represents a novel mechanism for the regulation of Jak2-dependent cytokine signaling.): Analysis of in vitro autophosphorylated jak2while cytokine receptor stimulation mediates the phosphorylation of both tyr317 and tyr637, these residues oppositely regulate jak2-dependent signaling: the mutation of tyr317 enhances jak2 function, suggesting a role for the phosphorylation of tyr317 in the inhibition of jak2. Conversely, mutation of tyr637 reduces jak2 signaling, suggesting a role for the phosphorylation of this residue in the activation of jak2.
34. CASP3 (Caspase-3) down-regulates the activity of AKT (protein family) by cleavage.
  Evidence (PMID 10579725; in vitro): P53 can inhibit the survival function of integrins by inducing the caspase-dependent cleavage and inactivation of the serine/threonine kinase akt/pkb;the involvement of caspase 3 in akt/pkb regulation was indicated by the ability of z-devd-fmk, a caspase 3 inhibitor, to block the alpha6beta4-associated reduction in akt/pkb levels in vivo, and by the ability of recombinant caspase 3 to promote the cleavage of akt/pkb in vitro
35. CASP3 up-regulates Protein_degradation (phenotype) (indirect).
  Evidence (PMID 25787076; Mus musculus): The UPS by itself degrades actomyosin and myofibrillar proteins slowly, but when caspase-3 is activated, it cleaves actomyosin and the myofibrillar proteins to provide substrates for degradation in the UPS . Caspase-3 also can cleave specific subunits of the 19 S proteasome particle, which stimulates the proteolytic activity of the 26S proteasome[...] These results indicate that caspase-3 participates in the muscle proteolysis that is present in tumor-bearing mice.
36. CASP3 up-regulates Muscle_atrophy (phenotype) (indirect).
  Evidence (PMID 25787076; Mus musculus): The UPS by itself degrades actomyosin and myofibrillar proteins slowly, but when caspase-3 is activated, it cleaves actomyosin and the myofibrillar proteins to provide substrates for degradation in the UPS . Caspase-3 also can cleave specific subunits of the 19 S proteasome particle, which stimulates the proteolytic activity of the 26S proteasome[...] These results indicate that caspase-3 participates in the muscle proteolysis that is present in tumor-bearing mice
37. CEBPD (CCAAT/enhancer-binding protein delta) increases the expression of MSTN by transcriptional regulation (indirect).
  Evidence (PMID 24011072; Mus musculus): To identify whether p-Stat3 acts through C/EBPδ to stimulate myostatin, we knocked down C/EBPδ using siRNA. In this case, the IL-6-induced increase in myostatin expression was blocked when C/EBPδwas suppressed even though p-Stat3 was increased
38. FOXO1 (Forkhead box protein O1) down-regulates the activity of STAT3 by binding.
  Evidence (PMID 25510553; Homo sapiens, HEK-293 cell): FoxO1, which is up-regulated during early stages of diet-induced leptin resistance, directly interacts with STAT3 and prevents STAT3 from binding to specificity protein 1 (SP1)-pro-opiomelanocortin (POMC) promoter complex, and thereby inhibits STAT3-mediated regulation of POMC transcription.
39. FOXO1 increases the expression of FBXO32 by transcriptional regulation (indirect).
  Evidence (PMID 15109499; Mus musculus, C2C12 cell): The activity of the PI3K/AKT pathway decreases, leading to activation of Foxo transcription factors and atrogin-1 induction. IGF-1 treatment or AKT overexpression inhibits Foxo and atrogin-1 expression.
  Evidence (PMID 21798082; Homo sapiens): Foxo factors are required for the transcriptional regulation of the ubiquitin ligases atrogin-1, also called muscle atrophy f-box (mafbx) and muscle ring finger 1 (murf1), leading to the ubiquitylation of myosin and other muscle proteins, and their degradation via the proteasome.
40. FOXO1 increases the expression of TRIM63 by transcriptional regulation (indirect).
  Evidence (PMID 21798082; Homo sapiens): Foxo factors are required for the transcriptional regulation of the ubiquitin ligases atrogin-1, also called muscle atrophy f-box (mafbx) and muscle ring finger 1 (murf1), leading to the ubiquitylation of myosin and other muscle proteins, and their degradation via the proteasome.
  Evidence (PMID 18612045; Mus musculus): Transcriptional reporter assays performed in both HepG2 and C2C12 cells demonstrate that the MuRF1 promoter is highly responsive to dexamethasone-activated glucocorticoid receptor (GR) and FoxO1 individually, while co-overexpression of GR and FoxO1 leads to a dramatic synergistic increase in reporter activity
41. FBXO32 (F-box only protein 32) up-regulates Muscle_atrophy (phenotype) (indirect).
  Evidence (PMID 25096180; Mus musculus): Muscle RING finger 1 (MuRF1) and muscle atrophy F-box (MAFbx)/atrogin-1 were identified more than 10 years ago as two muscle-specific E3 ubiquitin ligases that are increased transcriptionally in skeletal muscle under atrophy-inducing conditions, making them excellent markers of muscle atrophy
  Evidence (PMID 20871233; Mus musculus, skeletal muscle): Atrogin-1, but not MuRF-1, was induced at both the gene and protein level as ApcMin/+ mice aged from 3 to 6 months of age, going from a pre-cachectic to a cachectic state. Atrogin-1 mRNA and protein levels were also elevated in ApcMin/+ mice when we over-expressed IL-6 in the circulation.
  Evidence (PMID 11717410; Mus musculus, skeletal muscle): Atrogin-1 is one of the few examples of an F-box protein or Ub-protein ligase (E3) expressed in a tissue-specific manner and appears to be a critical component in the enhanced proteolysis leading to muscle atrophy in diverse diseases
42. FBXO32 up-regulates Protein_degradation (phenotype) (indirect).
  Evidence (PMID 20871233; Mus musculus): Atrogin-1, but not MuRF-1, was induced at both the gene and protein level as ApcMin/+ mice aged from 3 to 6 months of age, going from a pre-cachectic to a cachectic state. Atrogin-1 mRNA and protein levels were also elevated in ApcMin/+ mice when we over-expressed IL-6 in the circulation.
  Evidence (PMID 11717410; Mus musculus): Atrogin-1 is one of the few examples of an F-box protein or Ub-protein ligase (E3) expressed in a tissue-specific manner and appears to be a critical component in the enhanced proteolysis leading to muscle atrophy in diverse diseases
43. FBXO32 up-regulates the activity of Muscle_atrophy (phenotype) (indirect).
  Evidence (PMID 25549588; Mus musculus): Muscle-specific ubiq- uitin ligases, muscle-specific RING-finger 1 (MURF1; also known as TRIM63)12 and atrogin 1 (also known as MAFBX)8, are markedly induced in almost all types of atrophy.
44. mTORC1 (complex: MTOR, RPTOR, DEPTOR, AKT1S1, MLST8) up-regulates the activity of mTORC1 (complex) by phosphorylation.
  Evidence (PMID 18372248; Mus musculus, NIH-3T3 cell): We propose that after mtorc1 kinase activation by upstream regulators, pras40 is phosphorylated directly by mtor, thus contributing to the relief of pras40-mediated substrate competition. We also find that mutation of ser-221 to ala increases the inhibitory activity of pras40 toward mtorc1.
45. MSTN (Growth/differentiation factor 8) down-regulates the activity of AKT (protein family) (indirect).
  Evidence (PMID 19357233; Homo sapiens): In the current study, it was demonstrated that myostatin inhibits activation of Akt, in both myoblasts and myotubes.
46. TRIM63 (E3 ubiquitin-protein ligase TRIM63) up-regulates the activity of Muscle_atrophy (phenotype) (indirect).
  Evidence (PMID 25549588; Mus musculus): Muscle-specific ubiq- uitin ligases, muscle-specific RING-finger 1 (MURF1; also known as TRIM63)12 and atrogin 1 (also known as MAFBX), are markedly induced in almost all types of atrophy.
47. AKT (protein family: AKT1, AKT2, AKT3) down-regulates the activity of FOXO1 by phosphorylation at Thr24 (LPRPRSCtWPLPRPE), Ser319 (TFRPRTSsNASTISG), Ser256 (SPRRRAAsMDNNSKF).
  Evidence (PMID 21440011; Homo sapiens): Phosphorylation of FoxOs by Akt inhibits transcriptional functions of FoxOs and contributes to cell survival, growth and proliferation.The PI3K/Akt signaling regulates cell proliferation and survival in part by phosphorylating FoxOs to promote their interaction with 14-3-3 protein that results in nuclear exclusion and eventual ubiquitin proteasome pathway (UPP)-dependent degradation of FoxOs
  Evidence (PMID 21798082; Homo sapiens): Akt inactivates protein degradation by phosphorylating and thus repressing the transcription factors of the foxo family, and stimulates protein synthesis via the mammalian target of rapamycin (mtor) and glycogen synthase kinase 3b (gsk3b).
  Evidence (PMID 18423396; Mus musculus, MEF cell): Akt1/PKBalpha was found to be the major regulator of phosphorylation and nuclear export of FoxO1, whose presence in the nucleus strongly attenuates adipocyte differentiation
  Evidence (PMID 10377430; in vitro, CV-1 cell): Here we show that the activation of phosphatidylinositol 3 (PI3) kinase by extracellular growth factors induces phosphorylation, nuclear export, and transcriptional inactivation of FKHR1, a member of the FKHR subclass of the forkhead family of transcription factors. Protein kinase B (PKB)/Akt, a key mediator of PI3 kinase signal transduction, phosphorylated recombinant FKHR1 in vitro at threonine-24 and serine-253. Mutants FKHR1(T24A), FKHR1(S253A), and FKHR1(T24A/S253A) were resistant to both PKB/Akt-mediated phosphorylation and PI3 kinase-stimulated nuclear export.
  Evidence (PMID 11237865; Homo sapiens): The transcription factor, forkhead in rhabdomyosarcoma (fkhr), is phosphorylated at three amino acid residues (thr-24, ser-256 and ser-319) by protein kinase b (pkb)alpha.Fkhr (forkhead in rhabdomyosarcoma), afx (all1 fused gene from chromosome x) and fkhrl1 (fkhr-like 1) are phosphorylated directly by pkb in cells, preventing them from stimulating gene transcription and leading to their exit from the nucleus
  Evidence (PMID 10377430; in vitro, CV-1 cell): Here we show that the activation of phosphatidylinositol 3 (PI3) kinase by extracellular growth factors induces phosphorylation, nuclear export, and transcriptional inactivation of FKHR1, a member of the FKHR subclass of the forkhead family of transcription factors. Protein kinase B (PKB)/Akt, a key mediator of PI3 kinase signal transduction, phosphorylated recombinant FKHR1 in vitro at threonine-24 and serine-253. Mutants FKHR1(T24A), FKHR1(S253A), and FKHR1(T24A/S253A) were resistant to both PKB/Akt-mediated phosphorylation and PI3 kinase-stimulated nuclear export. These results indicate that phosphorylation by PKB/Akt negatively regulates FKHR1 by promoting export from the nucleus.
  Evidence (PMID 30519351; Homo sapiens, PANC-1 cell): The results showed that TNC induced the cytoplasmic translocation of pFOXO1 via regulation of AKT activation. As shown in Fig. 3C, stimulation of PANC-1 cells with exogenous TNC markedly increased the phosphorylation of AKT and FOXO1. Our study showed that pFOXO1 translocates from the nucleus to the cell cytoplasm after exogenous TNC treatment, which indicates that its transcriptional activity was inhibited.
48. AKT (protein family) down-regulates the activity of FOXO3 by phosphorylation at Ser253 (APRRRAVsMDNSNKY), Thr32 (QSRPRSCtWPLQRPE), Ser315 (DFRSRTNsNASTVSG).
  Evidence (PMID 19188143; Homo sapiens, breast cancer cell, prostate gland cancer cell, leukemia cell, glioblastoma cell): Akt-dependent phosphorylation of foxo3a (thr32, ser253, and ser315 for human foxo3) enhances foxo3a/14?3?3 Interaction and promotes foxo3a nuclear export to the cytoplasm, resulting in the repression of foxo3a transcriptional function
  Evidence (PMID 19188143; Homo sapiens, breast cancer cell, prostate gland cancer cell, leukemia cell, glioblastoma cell): Akt-dependent phosphorylation of foxo3a (thr32, ser253, and ser315 for human foxo3) enhances foxo3a/14-3-3 Interaction and promotes foxo3a nuclear export to the cytoplasm, resulting in the repression of foxo3a transcriptional function
  Evidence (PMID 14981546; Mus musculus): Phosphorylation of Foxo proteins through FLT3-ITD signaling promotes their translocation from the nucleus into the cytoplasm, which requires the presence of conserved Akt phosphorylation sites in Forkhead transcription factors and PI3K activity.
49. AKT (protein family) destabilizes FOXO3 by phosphorylation at Ser315 (DFRSRTNsNASTVSG), Ser253 (APRRRAVsMDNSNKY), Thr32 (QSRPRSCtWPLQRPE).
  Evidence (PMID 19951971): AKT phosphorylates FOXO3a at three conserved sites (Thr32, Ser253 and Ser315), therefore creating binding sites for the 14-3-3 chaperone proteins and leading to the active export of FOXO3a to the cytoplasm where it is targeted for proteasomal degradation.
50. AKT (protein family) down-regulates FOXO1 by relocalization.
  Evidence (PMID 18423396; Mus musculus, MEF cell): Akt1/PKBalpha was found to be the major regulator of phosphorylation and nuclear export of FoxO1, whose presence in the nucleus strongly attenuates adipocyte differentiation
51. AKT (protein family) up-regulates the activity of mTORC1 (complex) by phosphorylation.
  Evidence (PMID 19593385; Mus musculus, 3T3-L1 cell): In examining the requirements for different Akt-mediated phosphorylation sites on TSC2, we find that only TSC2 mutants lacking all five previously identified Akt sites fully block insulin-stimulated mTORC1 signaling in reconstituted Tsc2 null cells, and this mutant also inhibits adipogenesis
  Evidence (PMID 20138985; Homo sapiens, muscle, skeletal muscle, myotube): Pras40 is an insulin-regulated inhibitor of the mtorc1 protein kinase. Insulin stimulates akt/pkb-mediated phosphorylation of pras40, which prevents its inhibition of mtorc1 in cells and in vitro. Phosphorylation of pras40 on thr246 by pkb/akt facilitates efficient phosphorylation of ser183 by mtorc1.

Genes: AKT1, AKT1S1, AKT2, AKT3, CASP3, CEBPD, DEPTOR, FBXO32, FOXO1, FOXO3, IL6, IL6R, IL6ST, JAK2, MLST8, MSTN, MTOR, PRKAA1, PRKAA2, PRKAB1, PRKAB2, PRKAG1, PRKAG2, PRKAG3, RPTOR, SOCS3, STAT3, TRIM63